Possible Homo sapiens genes, matched automatically to the figure's text: KISS1, FSHB, ADCY2, CGA, GNRHR, LHCGR, NR0B2, CRH, AR, CYP11A1, SCP2, TMF1, NCOR2, STAR

Caption: Pathways regulated by selected HPG axis-related hormone and protein in male reproduction as predicted by Pathway Ontology Database and KEGG Pathway Database. Notes: Regulated processes are represented by backgrounds of different colors and shapes, and regulatory events are displayed using arrows and lines. The references linked to each protein were based on Pathway Ontology Database and KEGG Pathway Database, and are not listed.
Paper: Echinacoside Increases Sperm Quantity in Rats by Targeting the Hypothalamic Androgen Receptor. Zhihui Jiang, et al. Sci Rep. 2018;8:3839. PMC5832853, F7
Pathway figure: Pathways regulated by selected HPG axis-related hormone and protein in male reproduction as predicted by Pathway Ontology Database and KEGG Pathway Database
